IMP-specific 5'-nucleotidase 1 (ISN1, YOR155C, UniProt Q99312)

Organism: Saccharomyces cerevisiae S288C
EC: 3.1.3.99
Location: Cytoplasmic
General function: Involved in magnesium ion binding
Specific function: IMP-specific 5'-nucleotidase involved in IMP (inositol monophosphate) degradation

Reactions:
Inosinic acid + water => phosphate + Inosine

Metabolites:
Inosinic acid; Inosine; water

Gene Ontology:
Function: binding; ion binding; cation binding; metal ion binding; hydrolase activity; magnesium ion binding; hydrolase activity, acting on ester bonds; phosphoric ester hydrolase activity; catalytic activity; phosphatase activity
Process: metabolic process; nitrogen compound metabolic process; cellular nitrogen compound metabolic process; nucleobase, nucleoside, nucleotide and nucleic acid metabolic process; nucleobase, nucleoside and nucleotide metabolic process; nucleoside phosphate metabolic process; nucleotide metabolic process

References:
PMID 9046089, PMID 9169874, PMID 8141771, PMID 12735798, PMID 14562106, PMID 18407956